RPL10: pathway-derived functional interactions
Reactome functional interaction network. Organism: Homo sapiens.

- RPL10 acts on [catalysis, same complex, shared input] EEF1A1.
- RPL10 acts on [catalysis] EIF2S1, EIF2S2, EIF2S3.
- RPL10 acts on and is acted on by [catalysis, same complex, shared input] FAU, RPL10A, RPL11, RPL12, RPL13, RPL13A, RPL14, RPL15, RPL17, RPL18, RPL18A, RPL19, RPL21, RPL22, RPL23, RPL23A, RPL24, RPL26, RPL27, RPL27A, RPL28, RPL29, RPL3, RPL30, RPL31, RPL32, RPL34, RPL35, RPL35A, RPL36, RPL36A, RPL37, RPL37A, RPL38, RPL39, RPL4, RPL41, RPL5, RPL6, RPL7, RPL7A, RPL8, RPL9, RPLP0, RPLP1, RPLP2, RPS10, RPS11, RPS12, RPS13, RPS14, RPS15, RPS15A, RPS16, RPS17, RPS18, RPS19, RPS2, RPS20, RPS21, RPS23, RPS24, RPS25, RPS26, RPS27, RPS27A, RPS28, RPS29, RPS3, RPS3A, RPS4X, RPS4Y1, RPS5, RPS6, RPS7, RPS8, RPS9, RPSA, UBA52.
- RPL10 is acted on by [activation] DNAJC3, GRSF1.
- RPL10 is acted on by [catalysis, same complex, shared input] SECISBP2.
- RPL10 is acted on by [catalysis] SEC11A, SEC11C, SPCS1, SPCS2, SPCS3.
- RPL10 is acted on by [expression control] EGR1, MYC, SP1, SP2, TAF1, WT1.
- RPL10 is functionally linked, without direction, to [same complex, shared input] CASC3, DDOST, EEFSEC, EIF4A3, EIF4G1, EIF5B, ETF1, GSPT1, GSPT2, IMPACT, MAGOH, MAGOHB, NCBP1, NCBP2, PABPC1, PPP2CA, PPP2R1A, PPP2R2A, RBM8A, RNPS1, RPN1, RPN2, SEC61B, SEC61G, SMG1, SMG5, SMG6, SMG7, SMG8, SMG9, SRP14, SRP19, SRP54, SRP68, SRP72, SRP9, SRPRA, SRPRB, SSR1, SSR2, SSR3, SSR4, TRAM1, UPF1, UPF2, UPF3A, UPF3B.
- RPL10 is functionally linked, without direction, to [same complex] EIF2AK4, GCN1.
- RPL10 is functionally linked, without direction, to [shared input] DCP1A, EEF2, EIF1AX, PNRC2.